Mir1b (MGI:MGI:3783373)
GO-CAM causal activity model. Organism: Mus musculus.

Annotated activities:
- Mir1b acts causally upstream of or within negative regulation of gene expression [mutant phenotype: PMID 21690310]